Protein: NRGN (neurogranin)
Species: Homo sapiens
Database: PhosphoSitePlus regulatory sites
Protein type: Cell development/differentiation
UniProt: Q92686

Modified sites with a known effect (1):
- S36 phosphorylation: AAAKIQAsFRGHMAR | domain IQ | function: phosphorylation | note: CREB phosphorylation; inhibits ERK phosphorylation | PMID 17505539; 25303525
